FGF-FGFR signaling pathway
Fibroblast growth factor (FGF) signaling in development and skeletal diseases. Chad M. Teven, et al. Genes Dis. 2014 Dec;1(2):199-213. PMC4323088, F1

FGF-FGFR signaling pathway. The signaling cascade commences upon the formation of an FGF binding complex, consisting of two FGF ligands, two heparin sulfate chains, and two FGFRs. Signal transduction largely follows one of three pathways. The RAS/MAP kinase pathway, initiated upon the formation of an FRS2 complex, controls cell proliferation and differentiation. The PI3/AKT pathway is also initiated by the formation of an FRS2 complex, and regulates cell survival and fate determination. Finally, upon binding of PLCγ to the activated FGFR, DAG and IP3 are formed, activating PKC. The PLCγ pathway influences cell morphology, migration, and adhesion.
